Organism: Pyrobaculum aerophilum (strain ATCC 51768 / DSM 7523 / JCM 9630 / CIP 104966 / NBRC 100827 / IM2)

Sub-pathway: 5-amino-1-(5-phospho-D-ribosyl)imidazole from N(2)-formyl-N(1)-(5-phospho-D-ribosyl)glycinamide
Step 1 of 2: Phosphoribosylformylglycinamidine synthase subunit PurL, gene purL (PAE0225), UniProt Q8ZZJ7, EC 6.3.5.3
  N(2)-formyl-N(1)-(5-phospho-beta-D-ribosyl)glycinamide + L-glutamine + ATP + H2O = 2-formamido-N(1)-(5-O-phospho-beta-D-ribosyl)acetamidine + L-glutamate + ADP + phosphate + H(+) [RHEA:17129]
  Location: Cytoplasm
  Evidence for the pathway: by sequence model
Step 1 of 2: Phosphoribosylformylglycinamidine synthase subunit PurQ, gene purQ (PAE0222), UniProt Q8ZZJ9, EC 6.3.5.3, 3.5.1.2
  N(2)-formyl-N(1)-(5-phospho-beta-D-ribosyl)glycinamide + L-glutamine + ATP + H2O = 2-formamido-N(1)-(5-O-phospho-beta-D-ribosyl)acetamidine + L-glutamate + ADP + phosphate + H(+) [RHEA:17129]
  L-glutamine + H2O = L-glutamate + NH4(+) [RHEA:15889]
  Location: Cytoplasm
  Function: Part of the phosphoribosylformylglycinamidine synthase complex involved in the purines biosynthetic pathway. Catalyzes the ATP-dependent conversion of formylglycinamide ribonucleotide (FGAR) and glutamine to yield formylglycinamidine ribonucleotide (FGAM) and glutamate. The FGAM synthase complex is composed of three subunits. PurQ produces an ammonia molecule by converting glutamine to glutamate. PurL transfers the ammonia molecule to FGAR to form FGAM in an ATP-dependent manner. PurS interacts with PurQ and PurL and is thought to assist in the transfer of the ammonia molecule from PurQ to PurL.
  Evidence for the pathway: by sequence model

Sub-pathway: 5-amino-1-(5-phospho-D-ribosyl)imidazole-4-carboxamide from 5-amino-1-(5-phospho-D-ribosyl)imidazole-4-carboxylate
Step 1 of 2: Phosphoribosylaminoimidazole-succinocarboxamide synthase, gene purC (PAE0215), UniProt Q8ZZK5, EC 6.3.2.6
  5-amino-1-(5-phospho-D-ribosyl)imidazole-4-carboxylate + L-aspartate + ATP = (2S)-2-[5-amino-1-(5-phospho-beta-D-ribosyl)imidazole-4-carboxamido]succinate + ADP + phosphate + 2 H(+) [RHEA:22628]
  Evidence for the pathway: by sequence model

Sub-pathway: 5-formamido-1-(5-phospho-D-ribosyl)imidazole-4-carboxamide from 5-amino-1-(5-phospho-D-ribosyl)imidazole-4-carboxamide (formate route)
Step 1 of 1: 5-formaminoimidazole-4-carboxamide-1-(beta)-D-ribofuranosyl 5'-monophosphate synthetase, gene purP (PAE0608), UniProt Q8ZYV1, EC 6.3.4.23
  5-amino-1-(5-phospho-beta-D-ribosyl)imidazole-4-carboxamide + formate + ATP = 5-formamido-1-(5-phospho-D-ribosyl)imidazole-4-carboxamide + ADP + phosphate [RHEA:24836]
  Cofactors: Mg(2+), Mn(2+)
  Function: Catalyzes the ATP- and formate-dependent formylation of 5-aminoimidazole-4-carboxamide-1-beta-d-ribofuranosyl 5'-monophosphate (AICAR) to 5-formaminoimidazole-4-carboxamide-1-beta-d-ribofuranosyl 5'-monophosphate (FAICAR) in the absence of folates.
  Evidence for the pathway: by sequence model

Pathway: IMP biosynthesis via de novo pathway (purine metabolism) in Pyrobaculum aerophilum (strain ATCC 51768 / DSM 7523 / JCM 9630 / CIP 104966 / NBRC 100827 / IM2).
